Cfc1: innate immunity interactions
Curated in InnateDB. Organism: Mus musculus.

ACVR1B interacts with Cfc1 (physical association; ACVR1B rna). anti tag coimmunoprecipitation, kidney cell line, PMID 12052855
Cfc1 interacts with Nodal (physical association). anti tag coimmunoprecipitation, kidney cell line, PMID 12052855